# RAD54B mutation
KEGG variant 25788v1, Homo sapiens
Type: Loss of function
Gene: RAD54B  DNA repair and recombination protein RAD54B isoform 1

[Variations]
- mutations; OmimVar: 604289

[Networks]
- Double-strand break repair (nt06506)

[Diseases]
- Non-Hodgkin lymphoma (H02418)

[References]
- Hiramoto T et al. Mutations of a novel human RAD54 homologue, RAD54B, in primary cancer. Oncogene 18:3422-6 (1999) PMID:10362364
